Protein: FLNA (filamin A)
Species: Homo sapiens
Database: PhosphoSitePlus regulatory sites
Protein type: Actin-binding; Motility/polarity/chemotaxis; Nuclear receptor co-regulator
UniProt: P21333

Modified sites with a known effect (5):
- S1084 phosphorylation: LQGGSAGsPARFTID | domain Filamin | process: cell motility, induced; cytoskeletal reorganization | note: cell separation following mitosis, AAA mutant has defects in cell motility | PMID 25445790
- S1459 phosphorylation: KCSGPGLsPGMVRAN | domain Filamin | function: molecular association, regulation | process: cell motility, induced; cell motility, altered; cytoskeletal reorganization | protein binding: CCND1 (disrupted) | note: cell separation following mitosis, AAA mutant has defects in cell motility | PMID 20179208; 25445790
- S1533 phosphorylation: GDEEVPRsPFKVKVL | domain Filamin | process: cell motility, induced; cytoskeletal reorganization | note: cell separation following mitosis, AAA mutant has defects in cell motility | PMID 25445790
- S2152 phosphorylation: TRRRRAPsVANVGSH | domain Filamin | function: molecular association, regulation; protein stabilization | process: cell cycle regulation; carcinogenesis, induced; cell motility, induced; cell adhesion, induced; transcription, altered; cell motility, altered; apoptosis, inhibited; cytoskeletal reorganization | protein binding: MKL1 (induced); LPAR1 (induced); GPIbA (induced); CCND1 (disrupted) | PMID 12198493; 15024089; 16442073; 20179208; 25944616; 28348077; 32195017; 36577757
- S2523 phosphorylation: VTGPRLVsNHSLHET | function: intracellular localization | process: cytoskeletal reorganization | PMID 11290523
